# Cortical granule
Organism: Homo sapiens
Source: UniProt location, location

Members (6):
ASTL, CALR, HEXB, MYH9, NLRP5, PADI6